Organism: Homo sapiens
Source: PhosphoSitePlus regulatory sites

Modified sites with a known effect (10):
- S48 phosphorylation: RQGGRTSsQRQRDPE | function: molecular association, regulation | other binding: DNA (disrupted) | PMID 11980664
- T89 phosphorylation: AAPEEAEtLAETEPE | function: protein stabilization | PMID 16581776
- T93 phosphorylation: EAETLAEtEPERHLG | function: protein stabilization | PMID 16581776
- T134 phosphorylation: SRAAFSHtQVIELER | domain Homeodomain | function: protein degradation; ubiquitination | PMID 23890999
- T166 phosphorylation: KNLKLTEtQVKIWFQ | domain Homeodomain | function: protein degradation; ubiquitination | PMID 23890999
- S185 phosphorylation: KTKRKQLsSELGDLE | function: protein degradation; protein stabilization; ubiquitination | process: carcinogenesis, induced; cell growth, induced | PMID 18757402; 23129228; 25777618; 31213464
- S186 phosphorylation: TKRKQLSsELGDLEK | function: protein stabilization | PMID 23129228
- S195 phosphorylation: LGDLEKHsSLPALKE | function: protein degradation; ubiquitination | PMID 18757402
- S196 phosphorylation: GDLEKHSsLPALKEE | function: protein degradation; ubiquitination | PMID 18757402
- Y222 phosphorylation: NSYPYYPyLYCVGSW | function: molecular association, regulation; phosphorylation | protein binding: ATM (induced) | note: induces phosphorylation of p53 | PMID 23890999

Protein: NKX3-1 (NK3 homeobox 1)
Protein type: DNA-binding; Transcription factor; Tumor suppressor
UniProt: Q99801
